# mucin-20
KEGG ortholog K22021
Symbol: MUC20

Functional classification:
* KEGG Orthology (KO) > Brite Hierarchies > Protein families: genetic information processing > Membrane trafficking
* Membrane trafficking > Others > Mucins > Membrane bound mucins

Genes in model organisms:
* Homo sapiens (human): MUC20
* Mus musculus (house mouse): Muc20
* Rattus norvegicus (rat): Muc20

References:
* Higuchi T et al. Molecular cloning, genomic structure, and expression analysis of MUC20, a novel mucin protein, up-regulated in injured kidney. J Biol Chem 279:1968-79 (2004) doi:10.1074/jbc.M304558200
